Polr1b (MGI:MGI:108014)
Organism: Mus musculus
Type: Gene Ontology causal activity model

Annotated activities:
- Polr1b acts causally upstream of or within rRNA transcription (occurs in compacted morula) [mutant phenotype: PMID 18023416]
- Polr1b acts causally upstream of or within embryo implantation [mutant phenotype: PMID 18023416]
- Polr1b acts causally upstream of or within embryo development (results in development of compacted morula) [mutant phenotype: PMID 18023416]
- Polr1b acts causally upstream of or within nucleologenesis [mutant phenotype: PMID 18023416]
- Polr1b has protein binding; input Polr1e [physical interaction: PMID 8921381]
- Polr1b has protein binding; input Eif3l [physical interaction: PMID 11592397]
- Polr1b has protein binding; input Polr1a [physical interaction: PMID 9236775]
Other statements:
- Polr1b (located in nucleolus) [direct assay: PMID 11592397]
- Polr1b (located in nucleus) [direct assay: PMID 9236775]
- Polr1b (part of RNA polymerase I complex) [direct assay: PMID 9236775]